Pathway: protein lipoylation via endogenous pathway
Organism: Bacillus cereus (strain G9842)

Class: Protein modification

Sub-pathway: protein N(6)-(lipoyl)lysine from octanoyl-[acyl-carrier-protein]
Member: Lipoyl synthase, gene lipA (BCG9842_B0124), UniProt B7IMZ7, EC 2.8.1.8
  [[Fe-S] cluster scaffold protein carrying a second [4Fe-4S](2+) cluster] + N(6)-octanoyl-L-lysyl-[protein] + 2 oxidized [2Fe-2S]-[ferredoxin] + 2 S-adenosyl-L-methionine + 4 H(+) = [[Fe-S] cluster scaffold protein] + N(6)-[(R)-dihydrolipoyl]-L-lysyl-[protein] + 4 Fe(3+) + 2 hydrogen sulfide + 2 5'-deoxyadenosine + 2 L-methionine + 2 reduced [2Fe-2S]-[ferredoxin] [RHEA:16585]
  Cofactors: [4Fe-4S] cluster
  Location: Cytoplasm
  Function: Catalyzes the radical-mediated insertion of two sulfur atoms into the C-6 and C-8 positions of the octanoyl moiety bound to the lipoyl domains of lipoate-dependent enzymes, thereby converting the octanoylated domains into lipoylated derivatives.
  Evidence for the pathway: by sequence model
